Curated chemical-gene interactions, Comparative Toxicogenomics Database
Organism: Rattus norvegicus

Interactions in context:
- the compound inhibits the reaction [[Norepinephrine co-treated with Propranolol] results in increased phosphorylation of MAPK1 protein] (PMID 11880281)
- the compound inhibits the reaction [[Norepinephrine co-treated with Propranolol] results in increased phosphorylation of MAPK3 protein] (PMID 11880281)

Compound: N,N'-bis(salicylideneamino)ethane-manganese(II) (MeSH C090577)
